Organisms with evidence: not recorded in this copy
Source: MetaCyc

Reactions in order:
1. trans-zeatin + O-acetyl-L-serine => H+ + acetate + lupinate (EC 2.5.1.50)
   enzyme: lupinic acid synthase, gene not recorded

The pathway described above is: lupinate biosynthesis

Identifier: PWY-5967
Synonyms: lupinic acid biosynthesis
Pathway class: Cytokinin Biosynthesis
Expected taxonomic range: Gunneridae
